Caption: Overview of the hydrogen production pathways of bacteria and consumption pathway of archaea.
Paper: The Diversity, Composition, and Metabolic Pathways of Archaea in Pigs. Feilong Deng, et al. Animals (Basel). 2021 Jul;11(7):2139. PMC8300674, F5
Pathway figure: Diversity, Composition, and Metabolic Pathways of Archaea in Pigs
